One subsystem of Oliveira2022 - GSM Model of the Xylella fastidiosa’s_iMS508 (BioModels MODEL2205020002), a genome-scale metabolic model of Xylella fastidiosa: 1 reaction.

1. Octadecanoyl-[acyl-carrierprotein]+2Reducedferredoxin+Oxygen+2H+=>Oleoyl-[acyl-carrierprotein]+2Oxidizedferredoxin+2H2O, EC 1.14.19.2
   Oxygen + Octadecanoyl-[acyl-carrier protein] + 2 Reduced ferredoxin + 2 H+ => Oleoyl-[acyl-carrier protein] + 2 Oxidized ferredoxin + 2 H2O  (cytoplasmic)

Subsystem: Biosynthesis of unsaturated fatty acids